CUL7: innate immunity interactions
Curated in InnateDB. Organism: Homo sapiens.

- CUL7 interacts with FBXW8 (physical association). anti tag coimmunoprecipitation, epithelial cell, cervical cancer cell line, PMID 12904573; affinity chromatography technology, PMID 16142236; affinity chromatography technology, PMID 17205132; affinity chromatography technology, PMID 21572988; affinity chromatography technology, PMID 21946088; affinity chromatography technology, PMID 12481031; affinity chromatography technology, PMID 17332328; affinity chromatography technology, PMID 17998335; affinity chromatography technology, PMID 23029530; affinity chromatography technology, PMID 23045529; anti tag coimmunoprecipitation, PMID 21572988
- CUL7 interacts with Fbxw8 (physical association). anti tag coimmunoprecipitation, embryonic kidney cell line, PMID 16880526
- CUL7 interacts with GLMN (physical association). anti tag coimmunoprecipitation, epithelial cell, cervical cancer cell line, PMID 12904573
- RBX1 interacts with CUL7 (physical association). anti tag coimmunoprecipitation, epithelial cell, cervical cancer cell line, PMID 12904573; affinity chromatography technology, PMID 16142236; affinity chromatography technology, PMID 16547496; affinity chromatography technology, PMID 12481031; affinity chromatography technology, PMID 23045529
- SKP1 interacts with CUL7 (physical association). anti tag coimmunoprecipitation, epithelial cell, cervical cancer cell line, PMID 12904573; affinity chromatography technology, PMID 12481031; affinity chromatography technology, PMID 17998335; affinity chromatography technology, PMID 23045529